The Periodic Mesoporous Organosilica (PMO) Family (TC 1.D.315)

Transporter Classification Database family. Class 1: Channels/Pores; subclass 1.D: Non-Ribosomally Synthesized Channels.

The Periodic Mesoporous Organosilica (PMO) Family Bioinspired nanochannel-based sensors have elicited interest because of their excellent sensing performance, as well as their robust mechanical and tunable chemical properties. A heteromembrane system composed of a periodic mesoporous organosilica (PMO) layer with three-dimensional (3D) network nanochannels has been constructed for glutathione (GSH) detection. The unique hierarchical pore architecture provides a large surface area, abundant reaction sites and plentiful interconnected pathways for rapid ionic transport, contributing to efficient and sensitive detection. Moreover, the thioether groups in nanochannels can be selectively cleaved by GSH to generate hydrophilic thiol groups. Benefiting from the increased hydrophilic surface, the proposed sensor achieves efficient GSH detection with a detection limit of 1.2 μM by monitoring the transmembrane ionic current, and it shows good recovery ranges in fetal bovine serum sample detection (Zeng et al. 2024).